ARP2/3 (ARP2/3 complex)
Signalling relations curated in SPIKE. Organism: Homo sapiens.

Complex with members: ARPC5, ARPC1A, ARPC5L, ACTR3, ACTR2, ARPC3, ARPC1B, ARPC4, ARPC2
Upstream: CDH1 activates (+) ARP2/3 by physical interaction, acting on ARPC1B [Kovacs 2002, PMID 11882288]
Upstream: WASL activates (+) ARP2/3 by physical interaction, acting on ARPC1B [Carlier 2000, PMID 10781580]
Downstream: ARP2/3 activates (+) CDH1 by physical interaction [Kovacs 2002, PMID 11882288]
Downstream: ARP2/3 activates (+) S1P [Li 2004, PMID 15242766]
Downstream: ARP2/3 activates (+) Actin polymerization [Aguda 2005, PMID 15741975]
Interacts with: CTTN (IP) [PMID 12176742]